Organism: Homo sapiens

Complexes listed under this subunit:
1. [this subunit] x3, Q5Y7C3 x3 [PDB; PDB:5ujt]

Subunit: O19707